betacyanin biosynthesis

Source: MetaCyc pathway diagram

Identifier: PWY-5399

Processes:
1. dopaquinone => H+ + leucodopachrome
2. H+ + betalamate + leucodopachrome => betanidin + H2O
3. UDP-α-D-glucose + betanidin => H+ + gomphrenin I + UDP
   catalysed by: betanidin 6-O-glucosyltransferase (inhibited by diethylpyrocarbonate, 4,4'-diisothiocyanostilbene-2,2'-disulfonate, Cu2+, p-chloromercuriphenylsulfonate, quercetin)
4. UDP-α-D-glucose + leucodopachrome => H+ + UDP + cyclo-dopa 5-O-glucoside
   catalysed by: UDPG:cyclo-DOPA 5-O-glucosyltransferase
5. betalamate + H+ + cyclo-dopa 5-O-glucoside => betanin + H2O
6. UDP-α-D-glucose + betanidin => H+ + betanin + UDP
   catalysed by: betanidin 5-O-glucosyltransferase (inhibited by Cu2+, quercetin, 4,4'-diisothiocyanostilbene-2,2'-disulfonate, p-chloromercuriphenylsulfonate)
7. 2 tyr + O2 => 2 L-dopa
   catalysed by: L-tyrosine monooxygenase; tyrosinase (needs or is activated by sodium dodecyl sulfate); tyrosinase; tyrosinase (subunit 2 tyrosinase, subunit 1 tyrosinase) (needs or is activated by Cu2+) (inhibited by tropolone, 2-mercaptobenzothiazole); tyrosinase (inhibited by O2, phenylthiourea, diethyldithiocarbamate)
8. O2 + 2 L-dopa => 2 H2O + 2 dopaquinone
   catalysed by: tyrosinase (needs or is activated by sodium dodecyl sulfate); tyrosinase; tyrosinase (subunit 2 tyrosinase, subunit 1 tyrosinase) (needs or is activated by Cu2+) (inhibited by tropolone, 2-mercaptobenzothiazole)
